Pathway figure: A schematic representation of the key enzymes and metabolites in the kynurenine pathway.Notes: The essential amino acid Trp is consumed via the diet and undergoes catabolism in the digestive tract
Paper: The Kynurenine Pathway Is a Double-Edged Sword in Immune-Privileged Sites and in Cancer: Implications for Immunotherapy. Jean-Pierre Routy, et al. Int J Tryptophan Res. 2016;9:67-77. PMC5063567, F1
Candidate Homo sapiens genes, from OCR of the figure and alias matching: TSTD1, KMO, EIF2AK4, AHR

Caption: A schematic representation of the key enzymes and metabolites in the kynurenine pathway.Notes: The essential amino acid Trp is consumed via the diet and undergoes catabolism in the digestive tract. Besides its important role in protein synthesis and in serotonin production, Trp is catabolized in various body systems including in the colon by Lactobacilli, and in immune-privileged sites by multiple enzymes, to produce various metabolites. IDO1, IDO2, and TDO are the first rate-limiting enzymes involved in Trp catabolism and produce downstream metabolites collectively referred to as the kynurenines. Since the overproduction of Kyn and its ligation to AhR induce immunosuppressive cells, Kyn is an important therapeutic target. Serotonin, quinolinic acid, and kynurenic acid are Trp metabolites with important roles in normal brain function and in mood disorders. Nicotinamide adenine dinucleotide is an important cellular cofactor produced during Trp catabolism.Abbreviations: AhR, aryl hydrocarbon receptor; GCN2, general control nonderepressible 2; IDO, indoleamine 2,3-dioxygenase; KAT, kynurenine aminotransferase; Teff, effector T cell; Treg, regulatory T cell; TDO, tryptophan 2,3-dioxygenase; Trp, tryptophan.
